Caffeine biosynthesis and microbial engineering strategies
Biosynthesis and Synthetic Biology of Psychoactive Natural Products. Cooper S. Jamieson, et al. Chem Soc Rev. ;50(12):6950-7008. PMC8217322, F32

(A) Major caffeine biosynthetic route identified in Camellia sinensis and Coffea arabica. (B) SAH-derived adenosine may be funneled into purine metabolism in tea leaves following methyl transfer. (C) Xanthine recycle pathway utilized during heterologous production in yeast. (D) Novel xanthine-to-caffeine conversion pathway leveraged for caffeine production in E. coli.

Automatic matches of the figure's words to Mus musculus gene names (unchecked): oh, H20, thf
